Possible Homo sapiens genes, matched automatically to the figure's text: DLL4, HES1, PTEN, RIDA, MTOR

Caption: Rationale for mTOR inhibitor + NOTCH inhibitor combination. The PI3K/AKT/mTOR signaling pathway is aberrantly activated in a variety of cancers. Notch signaling has been shown to maintain cell proliferation, growth, and metabolism in part by driving PI3K pathway signaling. The combination of mTOR inhibitor ridaforolimus and Notch inhibitor MK-0752 may lead to complementary blockade of the PI3K pathway.Abbreviations: AKT, protein kinase-B; DLL4, Delta-like ligand 4; HES1, Hairy/enhancer of split 1; HIF, hypoxia-inducible factor; mTOR, mammalian target of rapamycin; PI3K, phosphatidylinositol 3-kinase; PTEN, phosphatase and tensin homolog; rida, ridaforolimus; RTK, receptor tyrosine kinase; VEGFR, vascular endothelial growth factor receptor.
Paper: Results of a phase 1 trial combining ridaforolimus and MK-0752 in patients with advanced solid tumors. S.A. Piha-Paul, et al. Eur J Cancer. ;51(14):1865-1873. PMC5693226, F1
Pathway figure: Rationale for mTOR inhibitor + NOTCH inhibitor combination
